MNXR101373: L-malate transport out via proton antiport (periplasm)

Reaction: PMF (MNXM01) [side 1] + (S)-malate (MNXM1107192) [side 2] = PMF (MNXM01) [side 2] + (S)-malate (MNXM1107192) [side 1]
Mass and charge balanced. Transport between compartments.

The same reaction in each source database:
- BiGG MALt3pp (L-malate transport out via proton antiport (periplasm)): H+ [cytosol] + L-Malate [periplasm] = L-Malate [cytosol] + H+ [periplasm]
- BiGG MALt3r: L-Malate [cytosol] + H+ [extracellular] = H+ [cytosol] + L-Malate [extracellular]
